Pathway: terpenoid biosynthesis
Organism: Aspergillus terreus

Class: Secondary metabolite biosynthesis

Member: Ophiobolin family sesterterpenoid biosynthesis cluster acetyltransferase, UniProt P9WEV4, EC 2.3.1.-
  Function: Acetyltransferase; part of the gene cluster that mediates the biosynthesis of an ophiobolin family sesterterpenoid.
  Function: Sesterterpenoid synthase; part of the gene cluster that mediates the biosynthesis of an ophiobolin family sesterterpenoid.
  Evidence for the pathway: curator inference (PMID:28604695)
Member: Uncharacterized ophiobolin family sesterterpenoid biosynthesis cluster protein, UniProt P9WEV5
  Location: Membrane; Multi-pass membrane protein
  Function: Part of the gene cluster that mediates the biosynthesis of an ophiobolin family sesterterpenoid.
  Evidence for the pathway: curator inference (PMID:28604695)
Member: Preaspterpenacid I synthase sttA, gene sttA, UniProt P9WEV2, EC 4.2.3.-, 2.5.1.-
  4 isopentenyl diphosphate + dimethylallyl diphosphate => (2E,6E,10E,14E)-geranylfarnesyl diphosphate + 4 diphosphate [RHEA:66860] PMID:34085529
  (2E,6E,10E,14E)-geranylfarnesyl diphosphate + H2O => preaspterpenacid acid I + diphosphate [RHEA:71995] PMID:34085529
  Evidence for the pathway: experimental (PMID:28604695, PMID:34085529)
Member: Cytochrome P450 monooxygenase sttB, gene sttB, UniProt P9WEV3, EC 1.-.-.-
  preaspterpenacid acid I + reduced [NADPH--hemoprotein reductase] + O2 => preaspterpenacid acid II + oxidized [NADPH--hemoprotein reductase] + H2O + H(+) [RHEA:71999] PMID:34085529
  Cofactors: heme
  Location: Membrane; Single-pass membrane protein
  Function: Cytochrome P450 monooxygenase; part of the gene cluster that mediates the biosynthesis of aspterpenacids (PubMed:28604695, PubMed:34085529). Performs the C22-oxidative modification of the terpene synthase sttA product preaspterpenacid I to produce preaspterpenacid II (PubMed:34085529). It has still to be determined how preaspterpenacid II is further modified to produce aspterpenacids (Probable).
  Evidence for the pathway: experimental (PMID:28604695, PMID:34085529)
